TRMT5
Organism: Homo sapiens
Identifier: Q32P41
Protein name: tRNA (guanine(37)-N(1))-methyltransferase

Regulation collected from pathway and interaction resources:
- AR (Androgen receptor) regulates transcription of TRMT5 [HTRIdb; PMID 20610535]

Intercellular roles and location: intracellular